Tumor Suppressor Kinase LKB1: Metabolic Nexus
The Tumor Suppressor Kinase LKB1: Metabolic Nexus. Mohammed Bourouh, et al. Front Cell Dev Biol. 2022;10:881297. PMC9097215, F2

HIF1α promotes expression of glycolytic enzymes. Schematic representation of glycolysis and the pentose phosphate pathway (PPP). LKB1 phosphorylates and activates AMPK which then phosphorylates and inhibits RAPTOR, thereby inhibiting mTORC1. mTORC1 promotes HIF1α upregulation. Active HIF1α promotes expression of glycolytic enzymes (red) increasing glycolysis rate. HIF1α also promotes expression of 6PGD to shunt glucose-6-phosphate to the PPP to generate NADPH for REDOX balance and for synthesis of ribose-5-phosphate for nucleotide synthesis.

Candidate Homo sapiens genes, from OCR of the figure and alias matching: HIF1A, HK2, ENO1, PDC
Candidate Mus musculus genes, from OCR of the figure and alias matching: Hif1a, Hk2, Eno1, Pdc
